PUR regulon
Shewanella woodyi ATCC 51908, RegPrecise 3

Biological process: Purine metabolism
Regulator family: [Other]
Regulog: PUR - Shewanellaceae
Regulator type: Transcription factor
Size: 8 genes in 4 operons
Method: comparative genomics reconstruction; positions are relative to the first gene's start codon

Regulated operons:
Operon gcvT-gcvH-gcvP
  Site: TATAATTTCGCCGCATTTTA at -160 (score 5.6)
  gcvT (Swoo_3969): Aminomethyltransferase (glycine cleavage system T protein) (EC 2.1.2.10)
  gcvH (Swoo_3968): Glycine cleavage system H protein
  gcvP (Swoo_3967): Glycine dehydrogenase [decarboxylating] (glycine cleavage system P protein) (EC 1.4.4.2)
Operon guaB-guaA
  Site: TATAATCCCGCCGCAATATT at -57 (score 4.5)
  guaB (Swoo_1559): Inosine-5'-monophosphate dehydrogenase (EC 1.1.1.205)
  guaA (Swoo_1560): GMP synthase [glutamine-hydrolyzing] (EC 6.3.5.2)
Operon purM-purN
  Site: TAGAATGGCGCCGCATAAAA at -53 (score 5.6)
  purM (Swoo_2744): Phosphoribosylformylglycinamidine cyclo-ligase (EC 6.3.3.1)
  purN (Swoo_2745): Phosphoribosylglycinamide formyltransferase (EC 2.1.2.2)
Operon tsx
  Site: TAAAATGCGGCGCCATAAAA at -79 (score 5.5)
  tsx (Swoo_3550): nucleoside-specific channel-forming protein, Tsx
